Retinoic acid receptor beta (UniProt Q45UD6, BMDBP01879)

Organism: Bos taurus
Type: enzyme
General function: Involved in retinoic acid receptor activity

Associated metabolites
Retinoic acid; 9-cis-Retinoic acid; Retinoyl b-glucuronide; 13-cis-Retinoic acid